Genome-wide association study points to multiple loci predicting antidepressant treatment outcome in depression
A genome-wide association study points to multiple loci predicting antidepressant treatment outcome in depression. Marcus Ising, et al. Arch Gen Psychiatry. ;66(9):966-975. PMC4465570, Figure 3

Genes were categorized as related when co-cited in the same sentence with a functional descriptor in-between. We identified 41 genes clustering around fibronectin 1 (FN1) (Cluster 1), ADAMTS-like 1 (ADAMTSL1) (Cluster 2), and endothelin 1 (EDN1) (Cluster 3).Note. Genes with corresponding SNPs achieving a nominal significant replication in the STAR*D sample shaded in red; green line indicates transcription factor binding site match in target promoter; line with yellow mark indicates annotation by Molecular Connections experts. IN := input gene; TF: = transcription factor; M := part of a metabolic pathway.

Candidate Homo sapiens genes, from OCR of the figure and alias matching: APOB, PON2, IH, CD36, GSTP1, EPHX2, RYR2, HAS2, TNFRSF1A, PTPRK, PTGER4, MYBL2, TNFRSF21, PTPRS
